G2/mitotic-specific cyclin-1 (CLB1, YGR108W, UniProt P24868)

Organism: Saccharomyces cerevisiae S288C
General function: regulation of cyclin-dependent protein serine/threonine kinase activity
Specific function: Essential for the control of the cell cycle at the G2/M (mitosis) transition. Interacts with the CDC2 protein kinase to form MPF. G2/M cyclins accumulate steadily during G2 and are abruptly destroyed at mitosis.

Pathways
Stress-activated signalling pathways: cell wall stress test 1 (PW007861); Stress-activated signalling pathways: high osmolarity test 1 (PW002773)

Gene Ontology
Function: mitotic spindle organization in nucleus; nucleus; cyclin-dependent protein kinase holoenzyme complex; cytoplasm; cell division; positive regulation of spindle pole body separation; mitotic nuclear division; cyclin-dependent protein serine/threonine kinase regulator activity; regulation of cyclin-dependent protein serine/threonine kinase activity; G2/M transition of mitotic cell cycle; meiotic G2/MI transition